T cell modulation and desmoplasia in pancreatic cancer
Homo sapiens pathway, WikiPathways WP5078
Classified as: professional antigen presenting cell; pancreatic ductal adenocarcinoma; pancreatic cancer; immune response pathway; malignant cell; disease pathway; T cell; pancreatic cancer pathway; pancreatic stellate cell; myeloid suppressor cell; CD8-positive, alpha-beta T cell

Pancreatic cancer cells create a microenvironment by secreting cytokines and chemokines that recruit or activate stromal cells.  This promotes desmoplasia -- an accumulation of extracellular matrix that contributes to fibrosis -- and immune evasion. Key players include myeloid-derived suppressor cells (MDSCs), tumor-associated macrophages (TAMs), regulatory T cells (Tregs), and pancreatic stellate cells (PSCs). PSCs are the main source of extracellular matrix (ECM) deposition, and the TAM-PSC interaction enhances desmoplasia. These stromal cells help cancer cells evade immune surveillance by inhibiting CD8+ T cells through factors like IL-10, TGFβ, PD-L1, and IDO.

How the pathway is wired (the order is not curated; it follows the arrows of the diagram):
1. cell -> (IL6, TGFB1, TGFB2, TGFB3, IL10) (PMID 30060755)
2. Adenine => Adenosine (catalysed by NT5E, ENTPD1)
3. (D-tryptophan, L-tryptophan) => Kynurenine (catalysed by IDO1)
4. PVR binds TIGIT (PMID 35046623, 35433470)
5. PVR binds CD226 (PMID 35046623, 35433470)
6. CD274 binds PDCD1
7. PDCD1LG2 binds PDCD1
8. B2M:HLA-A complex binds TRBC1:TRAC complex
9. cell -> LGALS9
10. cell -> (VEGFA, VEGFC, IL10, LGALS3, LGALS1, PGF, TGFB1, TGFB3, TGFB2, VEGFD, VEGFB)
11. LGALS9 binds HAVCR2
12. FASLG binds FAS (PMID 35046623)
13. CD80 binds CTLA4
14. CD80 binds CD28
15. CD86 binds CTLA4
16. CD86 binds CD28
17. CD40LG binds CD40
18. TNFSF4 binds TNFRSF4
19. TNFSF9 binds TNFRSF9
20. SHH -> Desmoplasia (PMID 30060755)
21. CXCL12:CXCR4 complex -> Desmoplasia (PMID 30060755)
22. VDR -> Desmoplasia (PMID 30060755)
23. L-arginine => (Urea, L-ornithine) (catalysed by ARG1; PMID 28734735)
24. cell -> (CXCL12, LGALS1)
25. cell -> cell (PMID 30060755)
26. cell -> (CCL17, PGE2, CCL22, TGFB2, TGFB1, TGFB3, IL10)

Also drawn, without a connecting line: (TGFB1, PDGFA, PDGFB, PDGFC, PDGFD); (IL4, IL13)

Members (57): CD226, ICOS, FASLG, HAVCR2, TRBC1, IL6, CCL17, LGALS9, B2M, FAS, CXCL12, ARG1, PVR, CCL22, TNFRSF4, VSIR, TIGIT, CD274, VEGFA, VEGFC, FAP, VTCN1, CD276, CD40, IL10, LGALS3, TNFRSF9, PDCD1, HLA-A, LGALS1, TRAC, PGF, TGFB1, TGFB3, IDO1, CD40LG, CD28, TGFB2, VEGFD, CTLA4, VEGFB, CD86, PDCD1LG2, CD80, TNFSF9, TNFSF4, ENTPD1, NT5E, IL4, IL13, PDGFA, PDGFB, PDGFC, PDGFD, SHH, VDR, CXCR4

Compounds: Adenosine, Adenine, Urea, L-ornithine, L-arginine, PGE2, D-tryptophan, Kynurenine, L-tryptophan

Linked pathways: Hedgehog signaling; VDR pathway; CXCL12 / CXCR4 pathway
Diagram labels: Regulatory T cell; CD8+ T cell; Antigen presenting cell; Pancreatic cancer cell; T cell function; Pancreatic stellate cell; Myeloid-derived suppressor cell; Tumor-associated macrophage; Fibrosis / extracellular matrix deposition
Notes on components:
- TRBC1: P01850 - UniProt identifier
- TRAC: P01848 - UniProt identifier
- TGFB1: P01137 - UniProt identifier
- PDGFA: P01137 - UniProt identifier
- PDGFB: P01137 - UniProt identifier
- PDGFC: P01137 - UniProt identifier
- PDGFD: P01137 - UniProt identifier
- SHH: P01137 - UniProt identifier
- VDR: P01137 - UniProt identifier
- CXCL12: P01137 - UniProt identifier
- CXCR4: P01137 - UniProt identifier
Literature for components:
- ICOS: PMID 36056093
- Adenosine: PMID 28734735
- HAVCR2: PMID 32823814
- CCL17: PMID 30060755
- CXCL12: PMID 30060755
- L-arginine: PMID 33395072
- PGE2: PMID 30060755
- CCL22: PMID 30060755
- VSIR: PMID 33237432
- LGALS1: PMID 29254283
References:
- Saka D et al. (2020) Mechanisms of T-Cell Exhaustion in Pancreatic Cancer. Cancers (Basel). PMID 32823814
- Ren B et al. (2018) Tumor microenvironment participates in metastasis of pancreatic cancer. Mol Cancer. PMID 30060755
- Goulart MR et al. (2021) T cells in pancreatic cancer stroma. World J Gastroenterol. PMID 35046623
- Wu Q et al. (2017) Functions of pancreatic stellate cell-derived soluble factors in the microenvironment of pancreatic ductal carcinoma. Oncotarget. PMID 29254283
- Lyssiotis CA et al. (2017) Metabolic Interactions in the Tumor Microenvironment. Trends Cell Biol. PMID 28734735
- Hou Z et al. (2021) Prognostic significance and therapeutic potential of the immune checkpoint VISTA in pancreatic cancer. J Cancer Res Clin Oncol. PMID 33237432
- Wang D et al. (2022) Role of CD155/TIGIT in Digestive Cancers: Promising Cancer Target for Immunotherapy. Front Oncol. PMID 35433470
- Blair T et al. (2022) ICOS is upregulated on T cells following radiation and agonism combined with radiation results in enhanced tumor control. Sci Rep. PMID 36056093
- Sideras K et al. (2013) Role of the immune system in pancreatic cancer progression and immune modulating treatment strategies. Cancer Treat Rev. PMID 24315741
- Yang JS et al. (2020) Arginine metabolism: a potential target in pancreatic cancer therapy. Chin Med J (Engl). PMID 33395072
- Liu X et al. (2019) The reciprocal regulation between host tissue and immune cells in pancreatic ductal adenocarcinoma: new insights and therapeutic implications. Mol Cancer. PMID 31831007